ST 638
Homo sapiens, Comparative Toxicogenomics Database, MeSH C060747

Effects on cell and tissue processes:
- ST 638 results in decreased protein tyrosine kinase activity, in Epithelium, Tumor Cells, Cultured (PMID 1812286)
- ST 638 results in decreased protein tyrosine kinase activity, in Epithelium, Cells, Cultured (PMID 1812286)
